Pathway figure: Effect of 1,25(OH)2D3 and AB on the key reactions involved in the sphingolipid metabolic pathway
Paper: Crosstalk between sphingolipids and vitamin D3: potential role in the nervous system. Mercedes Garcia‐Gil, et al. Br J Pharmacol. 2017 Apr;174(8):605-627. PMC6398521, F4
Candidate Homo sapiens genes, from OCR of the figure and alias matching: CERS1, CERS6, CERS5, CERS3, CERS2, CERS4, CERK, GC

Caption: Effect of 1,25(OH)2D3 and Aβ on the key reactions involved in the sphingolipid metabolic pathway. The effect of 1,25(OH)2D3 is shown in blue and dashed lines, whereas the effect of Aβ treatment or alterations associated with AD on the key enzymes involved in the reactions are shown in red and continuous line.
